ING4 complex (ING4, MYST2, C1orf149, PHF17)

Organism: Homo sapiens

Subunits
Chromatin modification-related protein MEAF6 (MEAF6, UniProt Q9HAF1). Component of the NuA4 histone acetyltransferase complex which is involved in transcriptional activation of select genes principally by acetylation of nucleosomal histone H4 and H2A. This modification may both alter nucleosome - DNA interactions and promote interaction of the modified histones with other proteins which positively regulate transcription. Component of the HBO1 complex which has a histone H4-specific acetyltransferase activity, a reduced activity toward histone H3 and is responsible for the bulk of histone H4 acetylation in vivo. Component of the MOZ/MORF complex which has a histone H3 acetyltransferase activity.
Inhibitor of growth protein 4 (ING4, UniProt Q9UNL4). Component of the HBO1 complex which has a histone H4-specific acetyltransferase activity, a reduced activity toward histone H3 and is responsible for the bulk of histone H4 acetylation in vivo. Through chromatin acetylation it may function in DNA replication. May inhibit tumor progression by modulating the transcriptional output of signaling pathways which regulate cell proliferation. Can suppress brain tumor angiogenesis through transcriptional repression of RELA/NFKB3 target genes when complexed with RELA. May also specifically suppress loss of contact inhibition elicited by activated oncogenes such as MYC. Represses hypoxia inducible factor's (HIF) activity by interacting with HIF prolyl hydroxylase 2 (EGLN1).
Histone acetyltransferase KAT7 (KAT7, UniProt O95251), EC 2.3.1.48. Component of the HBO1 complex which has a histone H4-specific acetyltransferase activity, a reduced activity toward histone H3 and is responsible for the bulk of histone H4 acetylation in vivo. Through chromatin acetylation it may regulate DNA replication and act as a coactivator of TP53-dependent transcription. Specifically represses AR-mediated transcription.
Protein Jade-1 (JADE1, UniProt Q6IE81). Component of the HBO1 complex which has a histone H4-specific acetyltransferase activity, a reduced activity toward histone H3 and is responsible for the bulk of histone H4 acetylation in vivo. Transcriptional coactivator, it may also promote acetylation of nucleosomal histone H4 by KAT5. Promotes apoptosis. May act as a renal tumor suppressor.